Nandrolone
Organism: Homo sapiens

Receptors in cell-cell communication lists:
- AR (Androgen receptor): listed by MetaLinksDB; metabolite pred_bind; score 989; metabolite binding; metabolite activation
- ESR1 (Estrogen receptor): listed by MetaLinksDB; metabolite binding; score 440
- ESR2 (Estrogen receptor beta): listed by MetaLinksDB; metabolite binding; score 410
- ESRRA (Steroid hormone receptor ERR1): listed by MetaLinksDB; metabolite binding; score 363
- ESRRB (Steroid hormone receptor ERR2): listed by MetaLinksDB; metabolite binding; score 363
- ESRRG (Estrogen-related receptor gamma): listed by MetaLinksDB; metabolite binding; score 363
- NR0B1 (Nuclear receptor subfamily 0 group B member 1): listed by MetaLinksDB; metabolite binding; score 363
- NR0B2 (Nuclear receptor subfamily 0 group B member 2): listed by MetaLinksDB; metabolite binding; score 363
- NR1H2 (Oxysterols receptor LXR-beta): listed by MetaLinksDB; metabolite binding; score 363
- NR1H3 (Oxysterols receptor LXR-alpha): listed by MetaLinksDB; metabolite binding; score 363
- NR1H4 (Bile acid receptor): listed by MetaLinksDB; metabolite binding; score 363
- NR1I2 (Nuclear receptor subfamily 1 group I member 2): listed by MetaLinksDB; metabolite binding; score 363
- NR1I3 (Nuclear receptor subfamily 1 group I member 3): listed by MetaLinksDB; metabolite binding; score 652
- NR2C1 (Nuclear receptor subfamily 2 group C member 1): listed by MetaLinksDB; metabolite binding; score 363
- NR2C2 (Nuclear receptor subfamily 2 group C member 2): listed by MetaLinksDB; metabolite binding; score 363
- NR2E1 (Nuclear receptor subfamily 2 group E member 1): listed by MetaLinksDB; metabolite binding; score 363
- NR2F1 (COUP transcription factor 1): listed by MetaLinksDB; metabolite binding; score 363
- NR2F2 (COUP transcription factor 2): listed by MetaLinksDB; metabolite binding; score 363
- NR2F6 (Nuclear receptor subfamily 2 group F member 6): listed by MetaLinksDB; metabolite binding; score 363
- NR3C1 (Glucocorticoid receptor): listed by MetaLinksDB; metabolite binding; score 556
- NR3C2 (Mineralocorticoid receptor): listed by MetaLinksDB; metabolite binding; score 363
- NR6A1 (Nuclear receptor subfamily 6 group A member 1): listed by MetaLinksDB; metabolite binding; score 363
- PGR (Progesterone receptor): listed by MetaLinksDB; metabolite binding; score 970
- PPARD (Peroxisome proliferator-activated receptor delta): listed by MetaLinksDB; metabolite binding; score 363
- PPARG (Peroxisome proliferator-activated receptor gamma): listed by MetaLinksDB; metabolite binding; score 363
- RARA (Retinoic acid receptor alpha): listed by MetaLinksDB; metabolite binding; score 363
- RARB (Retinoic acid receptor beta): listed by MetaLinksDB; metabolite binding; score 363
- RARG (Retinoic acid receptor gamma): listed by MetaLinksDB; metabolite binding; score 363
- RXRA (Retinoic acid receptor RXR-alpha): listed by MetaLinksDB; metabolite binding; score 363
- RXRB (Retinoic acid receptor RXR-beta): listed by MetaLinksDB; metabolite binding; score 363
- RXRG (Retinoic acid receptor RXR-gamma): listed by MetaLinksDB; metabolite binding; score 363
- THRA (Thyroid hormone receptor alpha): listed by MetaLinksDB; metabolite binding; score 363
- THRB (Thyroid hormone receptor beta): listed by MetaLinksDB; metabolite binding; score 363
- VDR (Vitamin D3 receptor): listed by MetaLinksDB; metabolite binding; score 363